AR-SPDEF complex
Homo sapiens, CORUM

In the presence of both SPDEF and androgen, a significant synergistic effect of PSA promoter transactivation was observed leading to a 57-fold activation.

Synonyms: AR-PDEF complex
Functions: nucleus; response to testosterone; positive regulation of DNA-templated transcription; cellular response to steroid hormone stimulus
Drugs: Using luciferase reporter gene experiments in CV-1 cells, it was shown that (the non-FDA approved drug) dihydrotestosterone (DHT) increases the activity of the AR-SPDEF complex (PMID: 10625666).
Cell line: in vitro
Purification: gst pull down
Reference: PMID 10625666

Subunits (2):
- SPDEF (SAM pointed domain containing ETS transcription factor): SAM pointed domain-containing Ets transcription factor
- AR (androgen receptor): Androgen receptor
